Curated chemical-gene interactions, Comparative Toxicogenomics Database
Organism: Homo sapiens

The compound results in increased sumoylation of protein:
- PRPF40A, SF3A2, SF3B1, SF3B2, SNRPD2, U2SURP (PMID 28884683)

The compound results in increased localization of protein:
- SUMO1, SUMO2, SUMO3 (PMID 28884683)

The compound results in decreased expression of protein:
- MMP2, MMP9 (PMID 29635122)

The compound binds to protein:
- PTGDS (PMID 26456343)

The compound results in decreased activity of protein:
- SENP1 (PMID 28884683)

Interactions in context:
- the compound inhibits the reaction [IL1B protein results in increased secretion of F3 protein] (PMID 8882428)
- the compound inhibits the reaction [lipopolysaccharide, E coli O55-B5 results in increased secretion of F3 protein] (PMID 8882428)

Effects on cell and tissue processes:
- the compound results in decreased alternative mRNA splicing, via spliceosome, in HEK293 Cells, Spliceosomes (PMID 28884683)
- the compound results in increased negative regulation of cell migration, in Cell Line, Tumor, Mitochondria (PMID 29635122)
- the compound results in increased negative regulation of cell population proliferation, in Cell Line, Tumor, Mitochondria (PMID 29635122)
- the compound results in increased negative regulation of mitochondrial membrane potential, in Cell Line, Tumor, Mitochondria (PMID 29635122)
- the compound results in increased positive regulation of mitochondrial depolarization, in A549 Cells, Mitochondria (PMID 32252563)
- the compound results in increased positive regulation of oxidative stress-induced intrinsic apoptotic signaling pathway, in A549 Cells, Mitochondria (PMID 32252563)
- the compound results in increased positive regulation of oxidative stress-induced intrinsic apoptotic signaling pathway, in Cell Line, Tumor, Mitochondria (PMID 29635122)
- the compound results in decreased positive regulation of protein sumoylation, in HEK293 Cells (PMID 28884683)
- [the compound results in increased positive regulation of reactive oxygen species biosynthetic process] which results in increased abundance of Reactive Oxygen Species, in A549 Cells, Mitochondria (PMID 32252563)
- [the compound results in increased positive regulation of reactive oxygen species biosynthetic process] which results in increased abundance of Reactive Oxygen Species, in Cell Line, Tumor, Mitochondria (PMID 29635122)
- the compound results in increased regulation of cell cycle, in Cell Line, Tumor (PMID 29635122)
- [the compound results in increased regulation of cell cycle] which results in increased abundance of Reactive Oxygen Species, in Cell Line, Tumor (PMID 29635122)
- the compound results in decreased spliceosomal complex assembly, in HEK293 Cells, Spliceosomes (PMID 28884683)

Compound: hinokiflavone (MeSH C060299)
